Organism: Shigella boydii serotype 4 (strain Sb227)

Sub-pathway: lipid IV(A) from (3R)-3-hydroxytetradecanoyl-[acyl-carrier-protein] and UDP-N-acetyl-alpha-D-glucosamine
Step 1 of 6: Acyl-[acyl-carrier-protein]--UDP-N-acetylglucosamine O-acyltransferase, gene lpxA (SBO_0169), UniProt Q325V9, EC 2.3.1.129
  a (3R)-hydroxyacyl-[ACP] + UDP-N-acetyl-alpha-D-glucosamine = a UDP-3-O-[(3R)-3-hydroxyacyl]-N-acetyl-alpha-D-glucosamine + holo-[ACP] [RHEA:67812]
  Location: Cytoplasm
  Function: Involved in the biosynthesis of lipid A, a phosphorylated glycolipid that anchors the lipopolysaccharide to the outer membrane of the cell.
  Evidence for the pathway: by sequence model
Step 2 of 6: UDP-3-O-acyl-N-acetylglucosamine deacetylase, gene lpxC (SBO_0083), UniProt Q326D9, EC 3.5.1.108
  a UDP-3-O-[(3R)-3-hydroxyacyl]-N-acetyl-alpha-D-glucosamine + H2O = a UDP-3-O-[(3R)-3-hydroxyacyl]-alpha-D-glucosamine + acetate [RHEA:67816]
  Cofactors: Zn(2+)
  Function: Catalyzes the hydrolysis of UDP-3-O-myristoyl-N-acetylglucosamine to form UDP-3-O-myristoylglucosamine and acetate, the committed step in lipid A biosynthesis.
  Evidence for the pathway: by sequence model
Step 3 of 6: UDP-3-O-(3-hydroxymyristoyl)glucosamine N-acyltransferase, gene lpxD (SBO_0167), UniProt Q325W1, EC 2.3.1.191
  a UDP-3-O-[(3R)-3-hydroxyacyl]-alpha-D-glucosamine + a (3R)-hydroxyacyl-[ACP] = a UDP-2-N,3-O-bis[(3R)-3-hydroxyacyl]-alpha-D-glucosamine + holo-[ACP] + H(+) [RHEA:53836]
  UDP-3-O-[(3R)-3-hydroxytetradecanoyl]-alpha-D-glucosamine + (3R)-hydroxytetradecanoyl-[ACP] = UDP-2-N,3-O-bis[(3R)-3-hydroxytetradecanoyl]-alpha-D-glucosamine + holo-[ACP] + H(+) [RHEA:17817]
  Function: Catalyzes the N-acylation of UDP-3-O-(hydroxytetradecanoyl)glucosamine using 3-hydroxytetradecanoyl-ACP as the acyl donor. Is involved in the biosynthesis of lipid A, a phosphorylated glycolipid that anchors the lipopolysaccharide to the outer membrane of the cell.
  Evidence for the pathway: by sequence model
Step 4 of 6: UDP-2,3-diacylglucosamine hydrolase, gene lpxH (SBO_0419), UniProt Q324Y1, EC 3.6.1.54
  UDP-2-N,3-O-bis[(3R)-3-hydroxytetradecanoyl]-alpha-D-glucosamine + H2O = 2-N,3-O-bis[(3R)-3-hydroxytetradecanoyl]-alpha-D-glucosaminyl 1-phosphate + UMP + 2 H(+) [RHEA:25213]
  Cofactors: Mn(2+)
  Location: Cell inner membrane; Peripheral membrane protein; Cytoplasmic side
  Function: Hydrolyzes the pyrophosphate bond of UDP-2,3-diacylglucosamine to yield 2,3-diacylglucosamine 1-phosphate (lipid X) and UMP by catalyzing the attack of water at the alpha-P atom. Involved in the biosynthesis of lipid A, a phosphorylated glycolipid that anchors the lipopolysaccharide to the outer membrane of the cell.
  Evidence for the pathway: by sequence model
Step 5 of 6: Lipid-A-disaccharide synthase, gene lpxB (SBO_0170), UniProt Q325V8, EC 2.4.1.182
  2-N,3-O-bis[(3R)-3-hydroxytetradecanoyl]-alpha-D-glucosaminyl 1-phosphate + UDP-2-N,3-O-bis[(3R)-3-hydroxytetradecanoyl]-alpha-D-glucosamine = lipid A disaccharide (E. coli) + UDP + H(+) [RHEA:22668]
  a lipid X + a UDP-2-N,3-O-bis[(3R)-3-hydroxyacyl]-alpha-D-glucosamine = a lipid A disaccharide + UDP + H(+) [RHEA:67828]
  Function: Condensation of UDP-2,3-diacylglucosamine and 2,3-diacylglucosamine-1-phosphate to form lipid A disaccharide, a precursor of lipid A, a phosphorylated glycolipid that anchors the lipopolysaccharide to the outer membrane of the cell.
  Evidence for the pathway: by sequence model
Step 6 of 6: Tetraacyldisaccharide 4'-kinase, gene lpxK (SBO_2203), UniProt Q31YT5, EC 2.7.1.130
  a lipid A disaccharide + ATP = a lipid IVA + ADP + H(+) [RHEA:67840]
  Evidence for the pathway: by sequence model

Pathway: lipid IV(A) biosynthesis (glycolipid biosynthesis) in Shigella boydii serotype 4 (strain Sb227).
